Ortholog: poly(rC)-binding protein 1
KEGG ortholog K12889
Symbol: PCBP1

Pathways
Spliceosome (map03040)
Ferroptosis (map04216)
Cytosolic DNA-sensing pathway (map04623)

Genes in model organisms
Homo sapiens (human): PCBP1
Mus musculus (house mouse): Pcbp1
Rattus norvegicus (rat): Pcbp1
